EC 2.7.1.32, choline kinase (SABIO-RK enzyme)
Other names: ATP:choline phosphotransferase; choline kinase (phosphorylating); choline phosphokinase; choline-ethanolamine kinase
Class: Transferases > Transferring phosphorous-containing groups > Phosphotransferases with an alcohol group as acceptor

Reactions measured:
- ATP + Choline <-> ADP + Choline phosphate